Organism: Homo sapiens

Regulation collected from pathway and interaction resources:
1. MYC (Myc proto-oncogene protein) inhibits (majority of sources) or activates [this gene product] [TransmiR; PMID 18713946, 19197161, 21941025, 23529930, 23538750, 24140063, 25691459, 26791235]
2. EZH2 (Histone-lysine N-methyltransferase EZH2) represses transcription of [this gene product] [TransmiR; PMID 23538750, 26781064]
3. CEBPA (CCAAT/enhancer-binding protein alpha) induces transcription of [this gene product] [TransmiR; PMID 26469406]
4. E2F3 (Transcription factor E2F3) induces transcription of [this gene product] [TransmiR; PMID 26961310]
5. E2F7 (Transcription factor E2F7) represses transcription of [this gene product] [TransmiR; PMID 26961310]
6. HIF1A (Hypoxia-inducible factor 1-alpha) induces transcription of [this gene product] [TransmiR; PMID 17194750]
7. NFATC3 (Nuclear factor of activated T-cells, cytoplasmic 3) represses transcription of [this gene product] [TransmiR; PMID 23543060]
8. SMAD3 (SMAD family member 3) represses transcription of [this gene product] [TransmiR; PMID 24594795]
9. STAT3 (Signal transducer and activator of transcription 3) represses transcription of [this gene product] [TransmiR; PMID 23338972]
10. TAL1 (T-cell acute lymphocytic leukemia protein 1) induces transcription of [this gene product] [TransmiR; PMID 23857984]
11. TP53 (Cellular tumor antigen p53) induces transcription of [this gene product] [TransmiR; PMID 16609010]

Target: hsa-miR-26a-5p
Identifier: MIMAT0000082